MNXR152148: Undecaprenyl-diphospho-N-acetylmuramoyl-(N-acetylglucosamine)-L-ala-D-glu-meso-2,6-diaminopimeloyl-D-ala-D-ala exchange

Reaction: Undecaprenyl-diphospho-N-acetylmuramoyl-(N-acetylglucosamine)-L-ala-D-glu-meso-2,6-diaminopimeloyl-D-ala-D-ala [side 1] = Undecaprenyl-diphospho-N-acetylmuramoyl-(N-acetylglucosamine)-L-ala-D-glu-meso-2,6-diaminopimeloyl-D-ala-D-ala [side 2]
Mass and charge balanced. Transport between compartments.

The same reaction in each source database:
- BiGG EX_uaagmda_e (Undecaprenyl-diphospho-N-acetylmuramoyl-(N-acetylglucosamine)-L-ala-D-glu-meso-2,6-diaminopimeloyl-D-ala-D-ala exchange): Undecaprenyl-diphospho-N-acetylmuramoyl-(N-acetylglucosamine)-L-ala-D-glu-meso-2,6-diaminopimeloyl-D-ala-D-ala [model boundary] = Undecaprenyl-diphospho-N-acetylmuramoyl-(N-acetylglucosamine)-L-ala-D-glu-meso-2,6-diaminopimeloyl-D-ala-D-ala [extracellular]
- BiGG LIPIDIIFLIP (lipid II flippase): Undecaprenyl-diphospho-N-acetylmuramoyl-(N-acetylglucosamine)-L-ala-D-glu-meso-2,6-diaminopimeloyl-D-ala-D-ala [periplasm] = Undecaprenyl-diphospho-N-acetylmuramoyl-(N-acetylglucosamine)-L-ala-D-glu-meso-2,6-diaminopimeloyl-D-ala-D-ala [cytosol]
- BiGG UAAGMDt (PBP substrate translocator): Undecaprenyl-diphospho-N-acetylmuramoyl-(N-acetylglucosamine)-L-ala-D-glu-meso-2,6-diaminopimeloyl-D-ala-D-ala [extracellular] = Undecaprenyl-diphospho-N-acetylmuramoyl-(N-acetylglucosamine)-L-ala-D-glu-meso-2,6-diaminopimeloyl-D-ala-D-ala [cytosol]
